Curated chemical-gene interactions, Comparative Toxicogenomics Database (part 3 of 6)
Organism: Homo sapiens

- [FLG gene polymorphism affects the susceptibility to the compound] which affects the abundance of mono(2-ethyl-5-oxohexyl)phthalate (PMID 24380925)
- [FLG gene polymorphism affects the susceptibility to the compound] which affects the abundance of mono-(2-ethylhexyl)phthalate (PMID 24380925)
- [the compound results in increased abundance of mono-(2-ethylhexyl)phthalate] which results in increased methylation of FOXA1 gene (PMID 33872906)
- [the compound results in increased abundance of mono-(2-ethylhexyl)phthalate] which results in decreased methylation of FOXP4 promoter (PMID 33872906)
- [the compound results in increased abundance of mono-(2-ethylhexyl)phthalate] which results in decreased methylation of FSTL4 promoter (PMID 33872906)
- [the compound results in increased abundance of mono-(2-ethylhexyl)phthalate] which results in increased methylation of FTCDNL1 gene (PMID 33872906)
- [the compound results in increased abundance of mono-(2-ethylhexyl)phthalate] which results in decreased methylation of FUT9 5' UTR (PMID 33872906)
- [the compound results in increased abundance of mono-(2-ethylhexyl)phthalate] which results in increased methylation of GAL3ST2 gene (PMID 33872906)
- [the compound results in increased abundance of mono-(2-ethylhexyl)phthalate] which results in decreased methylation of GATA2 5' UTR (PMID 33872906)
- [the compound co-treated with Asian ginseng] results in decreased expression of GATA3 mRNA (PMID 35818422)
- [the compound results in increased abundance of mono-(2-ethylhexyl)phthalate] which results in decreased methylation of GGA2 promoter (PMID 33872906)
- [the compound results in increased abundance of mono-(2-ethylhexyl)phthalate] which results in decreased methylation of GLRB promoter (PMID 33872906)
- [the compound results in increased abundance of mono-(2-ethylhexyl)phthalate] which results in increased methylation of GLRX3 gene (PMID 33872906)
- [the compound results in increased abundance of mono-(2-ethylhexyl)phthalate] which results in decreased methylation of GPR85 promoter (PMID 33872906)
- 4-methyl-N1-(3-phenylpropyl)benzene-1,2-diamine inhibits the reaction [the compound results in increased cleavage of GSDMD protein] (PMID 36774801)
- SLC39A5 protein promotes the reaction [the compound results in increased cleavage of GSDMD protein] (PMID 36774801)
- [the compound co-treated with diisononyl phthalate co-treated with butylbenzyl phthalate co-treated with lead nitrate co-treated with Mercury] results in increased expression of GSTA2 mRNA (PMID 32949613)
- the compound inhibits the reaction [Camptothecin results in increased expression of H2AX protein modified form] (PMID 30720231)
- TSHR protein affects the reaction [the compound results in increased phosphorylation of H2AX protein] (PMID 30543897)
- [the compound results in increased abundance of mono-(2-ethylhexyl)phthalate] which results in increased methylation of HABP2 gene (PMID 33872906)
- [the compound results in increased abundance of mono-(2-ethylhexyl)phthalate] which results in decreased methylation of HBM promoter (PMID 33872906)
- Asian ginseng inhibits the reaction [the compound results in decreased expression of HCK mRNA] (PMID 35818422)
- [the compound co-treated with Asian ginseng] results in decreased expression of HCK mRNA (PMID 35818422)
- HDAC4 mutant form inhibits the reaction [the compound results in decreased acetylation of and results in increased ubiquitination of SP3 protein] (PMID 25068794)
- [the compound results in increased abundance of mono-(2-ethylhexyl)phthalate] which results in increased methylation of HEBP1 gene (PMID 33872906)
- the compound results in increased secretion of [HEXA protein binds to HEXB protein] (PMID 20082445)
- Plant Extracts inhibits the reaction [the compound results in increased secretion of [HEXA protein binds to HEXB protein]] (PMID 20082445)
- Asian ginseng inhibits the reaction [the compound results in decreased expression of HFE mRNA] (PMID 35818422)
- [the compound co-treated with Asian ginseng] results in increased expression of HFE mRNA (PMID 35818422)
- [the compound results in increased abundance of mono-(2-ethylhexyl)phthalate] which results in decreased methylation of HIVEP3 promoter (PMID 33872906)
- [the compound results in increased abundance of mono-(2-ethylhexyl)phthalate] which results in increased methylation of HLA-B gene (PMID 33872906)
- [the compound results in increased abundance of mono-(2-ethylhexyl)phthalate] which results in increased methylation of HLA-C gene (PMID 33872906)
- [the compound results in increased abundance of mono-(2-ethylhexyl)phthalate] which results in increased methylation of HLA-DQB2 gene (PMID 33872906)
- [the compound results in increased abundance of mono-(2-ethylhexyl)phthalate] which results in increased methylation of HOTAIR gene (PMID 33872906)
- Asian ginseng inhibits the reaction [the compound results in decreased expression of HP mRNA] (PMID 35818422)
- Asian ginseng inhibits the reaction [the compound results in decreased expression of HPR mRNA] (PMID 35818422)
- Asian ginseng inhibits the reaction [the compound results in decreased expression of HRH4 mRNA] (PMID 35818422)
- [the compound co-treated with Asian ginseng] results in decreased expression of HRH4 mRNA (PMID 35818422)
- [the compound results in increased abundance of mono-(2-ethylhexyl)phthalate] which results in increased methylation of HS3ST4 gene (PMID 33872906)
- [the compound results in increased abundance of mono-(2-ethylhexyl)phthalate] which results in decreased methylation of HSD3B7 promoter (PMID 33872906)
- [the compound results in increased abundance of mono-(2-ethylhexyl)phthalate] which results in decreased methylation of HSPA13 5' UTR (PMID 33872906)
- [the compound results in increased abundance of mono-(2-ethylhexyl)phthalate] which results in increased methylation of IFFO1 gene (PMID 33872906)
- [the compound results in increased abundance of mono-(2-ethylhexyl)phthalate] which results in increased methylation of IFNA2 gene (PMID 33872906)
- [the compound co-treated with diisononyl phthalate co-treated with butylbenzyl phthalate co-treated with lead nitrate co-treated with Mercury] results in decreased expression of IGFBP1 mRNA (PMID 32949613)
- [the compound results in increased abundance of mono-(2-ethylhexyl)phthalate] which results in increased methylation of IGSF9B gene (PMID 33872906)
- Apigenin inhibits the reaction [the compound inhibits the reaction [lipopolysaccharide, Escherichia coli O111 B4 results in increased expression of IL12B protein]] (PMID 28673093)
- the compound inhibits the reaction [lipopolysaccharide, Escherichia coli O111 B4 results in increased expression of IL12B protein] (PMID 28673093)
- PPARA protein affects the reaction [the compound inhibits the reaction [lipopolysaccharide, Escherichia coli O111 B4 results in increased expression of IL12B protein]] (PMID 28673093)
- PRKCA protein affects the reaction [the compound inhibits the reaction [lipopolysaccharide, Escherichia coli O111 B4 results in increased expression of IL12B protein]] (PMID 28673093)
- PRKCB protein affects the reaction [the compound inhibits the reaction [lipopolysaccharide, Escherichia coli O111 B4 results in increased expression of IL12B protein]] (PMID 28673093)
- PRKCD protein affects the reaction [the compound inhibits the reaction [lipopolysaccharide, Escherichia coli O111 B4 results in increased expression of IL12B protein]] (PMID 28673093)
- PRKCG protein affects the reaction [the compound inhibits the reaction [lipopolysaccharide, Escherichia coli O111 B4 results in increased expression of IL12B protein]] (PMID 28673093)
- TLR4 protein affects the reaction [the compound inhibits the reaction [lipopolysaccharide, Escherichia coli O111 B4 results in increased expression of IL12B protein]] (PMID 28673093)
- TNFAIP3 protein affects the reaction [the compound inhibits the reaction [lipopolysaccharide, Escherichia coli O111 B4 results in increased expression of IL12B protein]] (PMID 28673093)
- TNF protein affects the reaction [the compound inhibits the reaction [lipopolysaccharide, Escherichia coli O111 B4 results in increased expression of IL12B protein]] (PMID 28673093)
- Asian ginseng inhibits the reaction [the compound results in increased expression of IL17B mRNA] (PMID 35818422)
- 4-methyl-N1-(3-phenylpropyl)benzene-1,2-diamine inhibits the reaction [the compound results in increased cleavage of IL1B protein] (PMID 36774801)
- SLC39A5 protein promotes the reaction [the compound results in increased cleavage of IL1B protein] (PMID 36774801)
- [the compound results in increased abundance of mono-(2-ethylhexyl)phthalate] which results in increased methylation of IL1F10 gene (PMID 33872906)
- [the compound co-treated with Asian ginseng] results in increased expression of IL1RAP mRNA (PMID 35818422)
- Asian ginseng inhibits the reaction [the compound results in decreased expression of IL20RB mRNA] (PMID 35818422)
- [the compound co-treated with Asian ginseng] results in decreased expression of IL27 mRNA (PMID 35818422)
- [the compound co-treated with Asian ginseng] results in decreased expression of IL31RA mRNA (PMID 35818422)
- 2-methyl-2H-pyrazole-3-carboxylic acid (2-methyl-4-o-tolylazophenyl)amide inhibits the reaction [the compound promotes the reaction [Antigens, Dermatophagoides results in increased expression of IL33 mRNA]] (PMID 37545493)
- 2-methyl-2H-pyrazole-3-carboxylic acid (2-methyl-4-o-tolylazophenyl)amide inhibits the reaction [the compound results in increased expression of IL33 mRNA] (PMID 37545493)
- anacardic acid inhibits the reaction [the compound results in increased expression of IL33 mRNA] (PMID 37545493)
- Apigenin inhibits the reaction [the compound results in increased expression of IL33 mRNA] (PMID 37545493)
- the compound promotes the reaction [Antigens, Dermatophagoides results in increased expression of IL33 mRNA] (PMID 37545493)
- [the compound results in increased abundance of mono-(2-ethylhexyl)phthalate] which results in increased secretion of IL33 protein (PMID 37545493)
- the compound results in increased expression of and results in increased secretion of IL33 protein (PMID 37545493)
- kaempferol inhibits the reaction [the compound results in increased expression of IL33 mRNA] (PMID 37545493)
- Asian ginseng inhibits the reaction [the compound results in decreased expression of IL34 mRNA] (PMID 35818422)
- [the compound co-treated with Asian ginseng] results in decreased expression of IL34 mRNA (PMID 35818422)
- Plant Extracts inhibits the reaction [the compound results in increased expression of IL4 mRNA] (PMID 20082445)
- prolinedithiocarbamate inhibits the reaction [the compound results in increased expression of IL6 mRNA] (PMID 32991955)
- [the compound results in increased abundance of mono-(2-ethylhexyl)phthalate] which results in increased methylation of INHBA-AS1 gene (PMID 33872906)
- [the compound results in increased abundance of mono-(2-ethylhexyl)phthalate] which results in increased methylation of INPP5A gene (PMID 33872906)
- the compound affects the reaction [Glucose results in increased secretion of INS protein] (PMID 35457000)
- the compound promotes the reaction [[Dexamethasone co-treated with 1-Methyl-3-isobutylxanthine co-treated with INS protein] results in decreased secretion of TNFRSF11B protein] (PMID 31016361)
- the compound promotes the reaction [[Dexamethasone co-treated with 1-Methyl-3-isobutylxanthine co-treated with INS protein] results in increased expression of PPARG mRNA] (PMID 34864131)
- [the compound results in increased abundance of mono-(2-ethylhexyl)phthalate] which results in increased methylation of IPO8 gene (PMID 33872906)
- [the compound results in increased abundance of mono-(2-ethylhexyl)phthalate] which results in increased methylation of IQSEC3 gene (PMID 33872906)
- [the compound results in increased abundance of mono-(2-ethylhexyl)phthalate] which results in increased methylation of IRX3 gene (PMID 33872906)
- [the compound results in increased abundance of mono-(2-ethylhexyl)phthalate] which results in decreased methylation of ISY1 promoter (PMID 33872906)
- [the compound results in increased abundance of mono-(2-ethylhexyl)phthalate] which results in increased methylation of ITPR2 gene (PMID 33872906)
- [the compound results in increased abundance of mono-(2-ethylhexyl)phthalate] which results in increased methylation of JAGN1 gene (PMID 33872906)
- [the compound results in increased abundance of 2-ethyl-5-carboxypentyl phthalate] which results in increased expression of JAK3 mRNA (PMID 37093692)
- [the compound results in increased abundance of mono(2-ethyl-5-hydroxyhexyl) phthalate] which results in increased expression of JAK3 mRNA (PMID 37093692)
- [the compound results in increased abundance of mono(2-ethyl-5-oxohexyl)phthalate] which results in increased expression of JAK3 mRNA (PMID 37093692)
- [the compound results in increased abundance of mono-(2-ethylhexyl)phthalate] which results in decreased methylation of JAK3 promoter (PMID 37093692)
- [the compound results in increased abundance of mono-(2-ethylhexyl)phthalate] which results in increased expression of JAK3 mRNA (PMID 37093692)
- [the compound results in increased abundance of mono-(2-ethylhexyl)phthalate] which results in increased methylation of JPH3 gene (PMID 33872906)
- [the compound results in increased abundance of mono-(2-ethylhexyl)phthalate] which results in decreased methylation of KCNB2 promoter (PMID 33872906)
- [the compound results in increased abundance of mono-(2-ethylhexyl)phthalate] which results in increased methylation of KIF25 gene (PMID 33872906)
- [the compound results in increased abundance of mono-(2-ethylhexyl)phthalate] which results in decreased methylation of KIRREL promoter (PMID 33872906)
- KLF7 protein inhibits the reaction [the compound results in decreased expression of TP53 mRNA] (PMID 37734194)
- KLF7 protein inhibits the reaction [the compound results in decreased expression of TP53 protein] (PMID 37734194)
- KLF7 protein inhibits the reaction [the compound results in increased expression of MYD88 mRNA] (PMID 37734194)
- KRAS protein affects the reaction [the compound results in increased phosphorylation of MAPK1 protein] (PMID 28065941)
- KRAS protein affects the reaction [the compound results in increased phosphorylation of MAPK3 protein] (PMID 28065941)
- Asian ginseng inhibits the reaction [the compound results in increased expression of LBP mRNA] (PMID 35818422)
- [the compound results in increased abundance of mono-(2-ethylhexyl)phthalate] which results in increased methylation of LBX1-AS1 gene (PMID 33872906)
- [the compound results in increased abundance of mono-(2-ethylhexyl)phthalate] which results in increased methylation of LEFTY1 gene (PMID 33872906)
- TFEB protein inhibits the reaction [the compound results in decreased expression of LGALS3 protein] (PMID 38488668)
- [the compound results in increased abundance of mono-(2-ethylhexyl)phthalate] which results in increased methylation of LINC01091 gene (PMID 33872906)
- [the compound results in increased abundance of mono-(2-ethylhexyl)phthalate] which results in increased methylation of LINC01235 gene (PMID 33872906)
- [the compound results in increased abundance of mono-(2-ethylhexyl)phthalate] which results in decreased methylation of LMF1 gene (PMID 33872906)
- [the compound results in increased abundance of mono-(2-ethylhexyl)phthalate] which results in increased methylation of LMF1 gene (PMID 33872906)
- [the compound results in increased abundance of mono-(2-ethylhexyl)phthalate] which results in decreased methylation of LMTK2 promoter (PMID 33872906)
- [the compound results in increased abundance of mono-(2-ethylhexyl)phthalate] which results in increased methylation of LPHN2 gene (PMID 33872906)
- [the compound results in increased abundance of mono-(2-ethylhexyl)phthalate] which results in decreased methylation of LPP gene (PMID 33872906)
- [the compound results in increased abundance of mono-(2-ethylhexyl)phthalate] which results in decreased methylation of LPP promoter (PMID 33872906)
- [the compound co-treated with diisononyl phthalate co-treated with butylbenzyl phthalate co-treated with lead nitrate co-treated with Mercury] results in decreased expression of LUM mRNA (PMID 32949613)
- Asian ginseng inhibits the reaction [the compound results in decreased expression of LY75 mRNA] (PMID 35818422)
- [the compound co-treated with Asian ginseng] results in decreased expression of LY75 mRNA (PMID 35818422)
- Asian ginseng inhibits the reaction [the compound results in decreased expression of LY96 mRNA] (PMID 35818422)
- the compound results in increased lipidation of and results in increased localization of MAP1LC3B protein (PMID 38488668)
- TFEB protein promotes the reaction [the compound results in increased lipidation of and results in increased localization of MAP1LC3B protein] (PMID 38488668)
- [the compound results in increased abundance of mono-(2-ethylhexyl)phthalate] which results in increased methylation of MAP2K6 gene (PMID 33872906)
- [the compound results in increased abundance of mono-(2-ethylhexyl)phthalate] which results in increased methylation of MAP3K3 gene (PMID 33872906)
- Acetylcysteine inhibits the reaction [the compound results in increased phosphorylation of MAPK1 protein] (PMID 28065941)
- Asian ginseng inhibits the reaction [the compound results in increased phosphorylation of MAPK1 protein] (PMID 35818422)
- [bisphenol A co-treated with the compound] results in decreased phosphorylation of MAPK1 protein (PMID 26133781)
- [the compound co-treated with 4-tert-octylphenol] results in decreased phosphorylation of MAPK1 protein (PMID 26133781)
- Fulvestrant inhibits the reaction [[bisphenol A co-treated with the compound] results in decreased phosphorylation of MAPK1 protein] (PMID 26133781)
- Fulvestrant inhibits the reaction [the compound results in decreased phosphorylation of MAPK1 protein] (PMID 26133781)
- TSHR protein affects the reaction [the compound results in increased phosphorylation of MAPK1 protein] (PMID 30543897)
- U 0126 inhibits the reaction [the compound results in increased phosphorylation of MAPK1 protein] (PMID 28065941)
- Acetylcysteine inhibits the reaction [the compound results in increased phosphorylation of MAPK3 protein] (PMID 28065941)
- Asian ginseng inhibits the reaction [the compound results in increased phosphorylation of MAPK3 protein] (PMID 35818422)
- [bisphenol A co-treated with the compound] results in decreased phosphorylation of MAPK3 protein (PMID 26133781)
- [the compound co-treated with 4-tert-octylphenol] results in decreased phosphorylation of MAPK3 protein (PMID 26133781)
- Fulvestrant inhibits the reaction [[bisphenol A co-treated with the compound] results in decreased phosphorylation of MAPK3 protein] (PMID 26133781)
- Fulvestrant inhibits the reaction [the compound results in decreased phosphorylation of MAPK3 protein] (PMID 26133781)
- TSHR protein affects the reaction [the compound results in increased phosphorylation of MAPK3 protein] (PMID 30543897)
- U 0126 inhibits the reaction [the compound results in increased phosphorylation of MAPK3 protein] (PMID 28065941)
- Asian ginseng inhibits the reaction [the compound results in increased expression of MEFV mRNA] (PMID 35818422)
- [the compound results in increased abundance of mono-(2-ethylhexyl)phthalate] which results in increased methylation of METTL15 gene (PMID 33872906)
- [the compound results in increased abundance of mono-(2-ethylhexyl)phthalate] which results in decreased methylation of MGEA5 promoter (PMID 33872906)
- [the compound results in increased abundance of mono-(2-ethylhexyl)phthalate] which results in increased methylation of MIB2 gene (PMID 33872906)
- [the compound results in increased abundance of mono-(2-ethylhexyl)phthalate] which affects the expression of MIR106B (PMID 30481674)
- [the compound results in increased abundance of mono-(2-ethylhexyl)phthalate] which results in decreased methylation of MIR1179 promoter (PMID 33872906)
- [the compound results in increased abundance of mono-(2-ethylhexyl)phthalate] which results in increased methylation of MIR124-2 gene (PMID 33872906)
- [the compound results in increased abundance of 2-ethyl-5-carboxypentyl phthalate] which affects the secretion of MIR142 (PMID 33885134)
- [the compound results in increased abundance of 2-ethyl-5-carboxypentyl phthalate] which affects the secretion of MIR15A (PMID 33885134)
- [the compound results in increased abundance of mono-(2-ethylhexyl)phthalate] which affects the expression of MIR15B (PMID 30481674)
- [the compound results in increased abundance of mono-(2-ethylhexyl)phthalate] which results in increased methylation of MIR1914 gene (PMID 33872906)
- [the compound results in increased abundance of 2-ethyl-5-carboxypentyl phthalate] which affects the secretion of MIR26A1 (PMID 33885134)
- GW 4869 inhibits the reaction [the compound results in increased expression of MIR26A1 protein] (PMID 33229049)
- MIR26A1 promotes the reaction [the compound results in increased expression of VIM protein] (PMID 33229049)
- [the compound results in increased abundance of 2-ethyl-5-carboxypentyl phthalate] which affects the secretion of MIR26B (PMID 33885134)
- [the compound results in increased abundance of 2-ethyl-5-carboxypentyl phthalate] which affects the secretion of MIR29C (PMID 33885134)
- [the compound results in increased abundance of 2-ethyl-5-carboxypentyl phthalate] which affects the secretion of MIR345 (PMID 33885134)
- [the compound results in increased abundance of mono-(2-ethylhexyl)phthalate] which affects the expression of MIR374A (PMID 30481674)
- [the compound results in increased abundance of mono-(2-ethylhexyl)phthalate] which results in increased methylation of MIR4262 gene (PMID 33872906)
- [the compound results in increased abundance of mono-(2-ethylhexyl)phthalate] which results in increased methylation of MIR4277 gene (PMID 33872906)
- [the compound results in increased abundance of 2-ethyl-5-carboxypentyl phthalate] which affects the secretion of MIR451A (PMID 33885134)
- [the compound results in increased abundance of mono-(2-ethylhexyl)phthalate] which results in increased methylation of MIR548H4 gene (PMID 33872906)
- [the compound results in increased abundance of mono-(2-ethylhexyl)phthalate] which results in increased methylation of MIR5579 gene (PMID 33872906)
- [the compound results in increased abundance of 2-ethyl-5-carboxypentyl phthalate] which affects the secretion of MIR572 (PMID 33885134)
- [the compound results in increased abundance of 2-ethyl-5-carboxypentyl phthalate] which affects the secretion of MIR638 (PMID 33885134)
- [the compound co-treated with diisononyl phthalate co-treated with butylbenzyl phthalate co-treated with lead nitrate co-treated with Mercury] results in decreased expression of MIR675 mRNA (PMID 32949613)
- [the compound results in increased abundance of mono-(2-ethylhexyl)phthalate] which results in decreased methylation of MIR921 promoter (PMID 33872906)
- [the compound results in increased abundance of 2-ethyl-5-carboxypentyl phthalate] which affects the secretion of MIR942 (PMID 33885134)
- [the compound results in increased abundance of 2-ethyl-5-carboxypentyl phthalate] which affects the secretion of MIR99B (PMID 33885134)
- [the compound results in increased abundance of mono(2-ethyl-5-hydroxyhexyl) phthalate] which affects the expression of MIRLET7C (PMID 30481674)
- [the compound results in increased abundance of mono(2-ethyl-5-oxohexyl)phthalate] which affects the expression of MIRLET7C (PMID 30481674)
- 2-(4-morpholinyl)-8-phenyl-4H-1-benzopyran-4-one inhibits the reaction [the compound results in increased expression of MMP2 mRNA] (PMID 19956873)
- 2-(4-morpholinyl)-8-phenyl-4H-1-benzopyran-4-one inhibits the reaction [the compound results in increased expression of MMP2 protein] (PMID 19956873)
- Fulvestrant inhibits the reaction [the compound results in increased expression of MMP2 mRNA] (PMID 19956873)
- Fulvestrant inhibits the reaction [the compound results in increased expression of MMP2 protein] (PMID 19956873)
- 2-(4-morpholinyl)-8-phenyl-4H-1-benzopyran-4-one inhibits the reaction [the compound results in increased expression of MMP9 mRNA] (PMID 19956873)
- 2-(4-morpholinyl)-8-phenyl-4H-1-benzopyran-4-one inhibits the reaction [the compound results in increased expression of MMP9 protein] (PMID 19956873)
- Fulvestrant inhibits the reaction [the compound results in increased expression of MMP9 mRNA] (PMID 19956873)
- Fulvestrant inhibits the reaction [the compound results in increased expression of MMP9 protein] (PMID 19956873)
- [the compound results in increased abundance of mono-(2-ethylhexyl)phthalate] which results in decreased methylation of MRPL10 promoter (PMID 33872906)
- [the compound results in increased abundance of mono-(2-ethylhexyl)phthalate] which results in increased methylation of MRPS36 gene (PMID 33872906)
- [the compound results in increased abundance of mono-(2-ethylhexyl)phthalate] which results in increased methylation of MSANTD1 gene (PMID 33872906)
- [the compound results in increased abundance of mono-(2-ethylhexyl)phthalate] which results in decreased methylation of MSC promoter (PMID 33872906)
- [the compound results in increased abundance of mono-(2-ethylhexyl)phthalate] which results in increased methylation of MSI1 gene (PMID 33872906)
- 2-(4-morpholinyl)-8-phenyl-4H-1-benzopyran-4-one inhibits the reaction [the compound results in increased expression of MTOR mRNA] (PMID 23793038)
- 2-(4-morpholinyl)-8-phenyl-4H-1-benzopyran-4-one inhibits the reaction [the compound results in increased expression of MTOR protein] (PMID 23793038)
- [the compound results in increased abundance of mono-(2-ethylhexyl)phthalate] which results in increased methylation of MYBPC1 gene (PMID 33872906)
- Asian ginseng inhibits the reaction [the compound results in increased expression of MYD88 mRNA] (PMID 35818422)
- [the compound co-treated with Asian ginseng] results in decreased expression of MYD88 mRNA (PMID 35818422)
- Asian ginseng inhibits the reaction [the compound results in decreased expression of MYLK3 mRNA] (PMID 35818422)
- [the compound results in increased abundance of mono-(2-ethylhexyl)phthalate] which results in decreased methylation of MYOM2 gene (PMID 33872906)
- [the compound results in increased abundance of mono-(2-ethylhexyl)phthalate] which results in increased methylation of MYT1L gene (PMID 33872906)
- [the compound results in increased abundance of mono-(2-ethylhexyl)phthalate] which results in decreased methylation of NADK2 5' UTR (PMID 33872906)

Compound: Diethylhexyl Phthalate (MeSH D004051)
